SLC52A2
Organism: Homo sapiens
Protein name: Solute carrier family 52, riboflavin transporter, member 2

Ligands in cell-cell communication lists:
ADRB2 (Beta-2 adrenergic receptor): listed by Cellinker (via LIANA)
Riboflavin: listed by MEBOCOST; metabolite transporter; PMID 31500345, 22864630